Vitamin B1 (thiamine) biosynthesis in Acetobacter pomorum
Subsystem of Ankrah2021 - Genome scale metabolic model of Drosophila gut microbe Acetobacter pomorum (BioModels MODEL2002040003), a genome-scale metabolic model of Acetobacter pomorum. It holds 7 reactions and 11 genes.

1. GLYO, EC 1.4.3.19
   Glycine + O2 → Dehydroglycine + Hydrogen peroxide + H+  (cytoplasm)
   Genes: ApDm4_0719

2. Thiazole phosphate synthesis, EC 2.8.1.7
   ATP + Dehydroglycine + 1-deoxy-D-xylulose 5-phosphate + H+ + IscS with bound sulfur + NADPH → 4-Methyl-5-(2-phosphoethyl)-thiazole + AMP + CO2 + 2 H2O + IscS sulfur acceptor protein + NADP+ + Diphosphate  (cytoplasm)
   Genes: (ApDm4_1973 or ApDm4_1974) and ApDm4_0717 and ApDm4_2713 and ApDm4_0718
   Note: thiF/iscS/sufS/nifS

3. Thiamine-phosphate diphosphorylase, EC 2.5.1.3
   2-Methyl-4-amino-5-hydroxymethylpyrimidine diphosphate + 4-Methyl-5-(2-phosphoethyl)-thiazole + H+ → Diphosphate + Thiamin monophosphate  (cytoplasm)
   Genes: ApDm4_1773 or ApDm4_0716

4. TMPKr, EC 2.7.4.16
   ATP + Thiamin monophosphate ⇌ ADP + Thiamine diphosphate  (cytoplasm)
   Genes: ApDm4_0564

5. Hydroxymethylpyrimidine kinase (ATP), EC 2.7.1.49
   4-Amino-5-hydroxymethyl-2-methylpyrimidine + ATP → 4-Amino-2-methyl-5-phosphomethylpyrimidine + ADP + H+  (cytoplasm)
   Genes: ApDm4_2364

6. Phosphomethylpyrimidine kinase, EC 2.7.4.7
   4-Amino-2-methyl-5-phosphomethylpyrimidine + ATP → 2-Methyl-4-amino-5-hydroxymethylpyrimidine diphosphate + ADP  (cytoplasm)
   Genes: ApDm4_2364

7. 4-amino-2-methyl-5-phosphomethylpyrimidine synthetase, EC 4.1.99.17
   5-amino-1-(5-phospho-D-ribosyl)imidazole + H2O + NAD+ → 4-Amino-2-methyl-5-phosphomethylpyrimidine + 2 Formate + 3 H+ + NADH  (cytoplasm)
   Genes: ApDm4_1397